MAP4: pathway-derived functional interactions
Reactome functional interaction network. Organism: Homo sapiens.

MAP4 is acted on by [expression control] TP53.